FERMT3
Type: protein
Organism: Homo sapiens
Identifier: Q86UX7
Protein name: Fermitin family homolog 3

Targets:
- FERMT3 up-regulates the activity of FBLIM1 by binding. PMID 24165133
- FERMT3 up-regulates the activity of ITGB1 by binding. PMID 18278053
- FERMT3 up-regulates the activity of ITGB3 by binding. PMID 18278053